Tgfbr2: innate immunity interactions
Curated in InnateDB. Organism: Mus musculus.

Elf3 interacts with Tgfbr2 (transcriptional regulation; Tgfbr2 dna). chromatin immunoprecipitation assays, kidney cell line, PMID 11893733
Map3k7 interacts with Tgfbr2 (physical association). coimmunoprecipitation, mesangial cell, PMID 19556242
Map3k7 physically interacts with Tgfbr2 (physical interaction). coimmunoprecipitation, skeletal muscle myoblast, myoblast cell line, PMID 16360132; anti tag coimmunoprecipitation, kidney cell line, PMID 16360132
Nfya interacts with Tgfbr2 (physical association; Tgfbr2 dna). electrophoretic mobility shift assay, embryonic carcinoma cell line, PMID 12840808
TRAF6 interacts with Tgfbr2 (physical association). anti tag coimmunoprecipitation, kidney cell line, PMID 18922473